One subsystem of Sco-GEM, a genome-scale metabolic model of Streptomyces coelicolor A3(2): 8 reactions and 7 genes.
The model file names no subsystems; reactions are grouped by the subsystem or pathway that their identifiers have in BiGG, VMH, KEGG or MetaCyc, so a group may be only a fragment of its pathway.

- L-alanine-D-glutamate-meso-2,6-diaminoheptanedioate-D-alanine + H2O → L-alanine-D-glutamate-meso-2,6-diaminoheptanedioate + D-Alanine in the cytoplasm. tetrapeptide L,D-carboxypeptidase, encoded by SC9C7.25.
- L-alanine-D-glutamate-meso-2,6-diaminoheptanedioate + H2O → meso-2,6-Diaminoheptanedioate + L-alanine-D-glutamate in the cytoplasm. L-alanyl-gamma-D-glutamyl-meso-diaminopimelate hydrolase, encoded by SCC54.08c.
- N-Acetyl-D-glucosamine + ATP → N-Acetyl-D-glucosamine 6-phosphate + ADP + H+ in the cytoplasm. N-acetylglucosamine kinase (EC 2.7.1.59), encoded by SCD95A.18c.
- N-Acetyl-D-glucosamine(anhydrous)N-Acetylmuramyl-tetrapeptide + H2O → D-Alanine + N-Acetyl-D-glucosamine(anhydrous)N-Acetylmuramyl-tripeptide in the cytoplasm. N-Acetyl-D-glucosamine(anhydrous)N-Acetylmuramyl-tetrapeptide L,D-carboxypeptidase, encoded by SC9C7.25.
- D-Alanyl-D-alanine + H2O → 2 D-Alanine in the cytoplasm. D-alanine-D-alanine dipeptidase (EC 3.4.13.22), encoded by SCO1396 or SCO2328 or SC66T3.07.
- 1,6-anhydrous-N-Acetylmuramyl-tetrapeptide + H2O → D-Alanine + 1,6-anhydrous-N-Acetylmuramyl-tripeptide in the cytoplasm. anhydrous-N-Acetylmuramyl-tetrapeptide L,D-carboxypeptidase, encoded by SC9C7.25.
- 1,6-anhydrous-N-Acetylmuramate + ATP + H2O → N-acetylmuramate 6-phosphate + ADP + H+ in the cytoplasm. 1,6-anhydrous-N-Acetylmuramate kinase, encoded by anmK.
- H2O + UDP-N-acetylmuramoyl-L-alanyl-D-gamma-glutamyl-meso-2,6-diaminopimelate-D-alanine → D-Alanine + UDP-N-acetylmuramoyl-L-alanyl-D-gamma-glutamyl-meso-2,6-diaminopimelate in the cytoplasm. UDP-N-acetylmuramoyl-L-alanyl-D-gamma-glutamyl-meso-2,6-diaminopimelate-D-alanine L,D-carboxypeptidase, encoded by SC9C7.25.

Genes: SC9C7.25, SCD95A.18c, SCO1396, SCO2328, SC66T3.07, anmK, SCC54.08c

Subsystem: Murein Recycling